MNXR172724: L-iditol 2-dehydrogenase

Reaction: NADH + H(+) + 5-dehydro-D-fructose = keto-D-fructose + NAD(+)
Mass and charge balanced.
Compounds:
- NADH (MNXM10; chebi:57945), C21H27N7O14P2, charge -2, SMILES NC(=O)C1=CN([C@@H]2O[C@H](COP(=O)([O-])OP(=O)([O-])OC[C@H]3O[C@@H](N4C=NC5=C4N=CN=C5N)[C@H](O)[C@@H]3O)[C@@H](O)[C@H]2O)C=CC1
- H(+) (MNXM1; mnx:PROTON), H, charge 1, SMILES [H+]
- 5-dehydro-D-fructose (MNXM855; chebi:17011), C6H10O6, charge 0, SMILES O=C(CO)[C@@H](O)[C@H](O)C(=O)CO
- keto-D-fructose (MNXM1363863; chebi:48095), C6H12O6, charge 0, SMILES O=C(CO)[C@@H](O)[C@H](O)[C@H](O)CO
- NAD(+) (MNXM8; chebi:57540), C21H26N7O14P2, charge -1, SMILES NC(=O)C1=CC=C[N+]([C@@H]2O[C@H](COP(=O)([O-])OP(=O)([O-])OC[C@H]3O[C@@H](N4C=NC5=C4N=CN=C5N)[C@H](O)[C@@H]3O)[C@@H](O)[C@H]2O)=C1
EC numbers: 1.1.1.14 (L-iditol 2-dehydrogenase)

The same reaction in each source database:
- SABIO-RK 14917: NAD+ + D-Fructose = NADH + H+ + 5-Dehydro-D-fructose
